Oncogenic properties of Bacteroides (B.) fragilis
Understanding the microbiome: a primer on the role of the microbiome in colorectal neoplasia. Katherine M. Watson, et al. Ann Gastroenterol. 2020 May-Jun;33(3):223-236. PMC7196612, F3

Oncogenic properties of Bacteroides (B.) fragilis. Enterotoxigenic Bacteroides fragilis (ETBF) encodes the BFT toxin. BFT can penetrate the enterocyte. BFT can activate STAT3, resulting in Th17 cell response and inflammatory changes. It also activates E-cadherin, provoking the Wnt/β-catenin signaling pathway, which leads to cellular proliferation and NF-κB, resulting in production of proinflammatory cytokines BFT, Bacteroides fragilis toxin; STAT3, Signal transduce and activator of transcription 3

Automatic matches of the figure's words to Homo sapiens gene names (unchecked): CDH1, STAT3, CTNNB1
